Mechanisms and therapeutic targets of JAK inhibitors in IBD
Small-molecule therapies for pediatric inflammatory bowel disease: toward precision medicine. Ying Chen, et al. World J Pediatr. 2025 Dec 6;22(2). PMC12923488, F1

Mechanisms and therapeutic targets of JAK inhibitors in IBD. The engagement of cytokine receptors activates JAK family members (JAK1, JAK2, JAK3, and TYK2), leading to STAT phosphorylation and nuclear translocation. This pathway regulates key immune processes in IBD, including M1/M2 macrophage polarization, intestinal epithelial barrier integrity, and the balance between Treg and Th17 differentiation. Several STAT proteins (e.g., STAT3 and STAT6) play dual roles in both protective and pro-inflammatory processes, underscoring the complexity of pathway selectivity. Importantly, gain-of-function mutations in STAT family members, such as ruxolitinib, have been reported to respond to JAK inhibition, highlighting the clinical relevance of these pathways. The right panel lists selective JAK inhibitors categorized by their JAK target selectivity (JAK1-selective, JAK1/3, JAK1/2, JAK3, JAK1/TYK2, and TYK2). Some agents are approved for adult IBD (e.g., tofacitinib and upadacitinib), whereas others remain in clinical development (e.g., izencitinib, brepocitinib, and deucravacitinib). Notably, all JAK inhibitors are currently off-label in pediatric IBD patients. JAK Janus kinase, STAT signal transducer and activator of transcription, IBD inflammatory bowel disease, TYK2 tyrosine kinase 2, Treg regulatory T cells, IL interleukin, INF interferon, EPO erythropoietin, TPO thrombopoietin, G-CSF granulocyte-colony-stimulating factor, GM-CSF granulocyte macrophage-colony-stimulating factor, GH growth hormone

Possible Homo sapiens genes, matched automatically to the figure's text: EPO, TPO, STAT3, STAT2, STAT4, STAT6
